ATXN2L (ataxin 2-like)
Signalling relations curated in SPIKE. Organism: Homo sapiens.

Interacts with: MPL (IP) [PMID 16713569]; CCNA1 (Y2H) [PMID 17145710]; ATXN1 (IP) [PMID 16713569]; CFTR (Y2H) [PMID 17145710]; EPOR (IP) [PMID 16713569]